Reaction: NADH (MNXM10) + H(+) (MNXM1) + O-(S-(2E)-octenoylpantetheine-4'-phosphoryl)-L-serine residue (MNXM728589) = O-(S-octanoylpantetheine-4'-phosphoryl)-L-serine residue (MNXM728539) + NAD(+) (MNXM8)
Mass and charge balanced.

The same reaction in each source database:
- MetaCyc: an octanoyl-[acp] + NAD+ <= a (2E)-oct-2-enoyl-[acp] + NADH + H+

Names: trans oct-2-enoyl-[acp] reductase; enoyl-[acyl-carrier-protein] reductase (NADH)
EC numbers: 1.3.1.9 (enoyl-[acyl-carrier-protein] reductase (NADH))
Source identifiers: MetaCyc RXN-9659
MetaNetX MNXR149065
